EC 2.1.1.136: chlorophenol O-methyltransferase (BRENDA)
Synonyms: CMT1, CPOMT, halogenated phenol O-methyltransferase, trichlorophenol O-methyltransferase

Kikuchi, T.; Oe, T. Halogenated phenol O-methyltransferase, its preparation from Trichoderma and methods for wood products deodorization (1996), Jpn. Kokai Tokkyo Koho, , 8.
Organisms: Trichoderma virgatum (nom. inval.)
Protein: enzyme acts also on a range of mono-, di- and trichlorophenols
Natural substrates and products: trichlorophenol + S-adenosyl-L-methionine -> trichloroanisole + S-adenosyl-L-homocysteine
Cofactors: S-adenosyl-L-methionine
pH optimum: 8.5
Temperature optimum: 40-50 °C

Coque, J.J.; Alvarez-Rodriguez, M.L.; Larriba, G. Characterization of an inducible chlorophenol O-methyltransferase from Trichoderma longibrachiatum involved in the formation of chloroanisoles and determination of its role in cork taint of wines (2003), Appl. Environ. Microbiol., 69, 5089-5095.
Organisms: Trichoderma longibrachiatum, Trichoderma longibrachiatum CECT 20431
Protein: CECT 20431 [Trichoderma longibrachiatum, Trichoderma longibrachiatum CECT 20431]
Natural substrates and products: 2,4,6-trichlorophenol + S-adenosyl-L-methionine -> 2,4,6-trichloroanisole + S-adenosyl-L-homocysteine (activity is induced by 2,4,6-trichlorophenol) [Trichoderma longibrachiatum, Trichoderma longibrachiatum CECT 20431]
Substrates and products: 2,3,4,5-tetrachlorophenol + S-adenosyl-L-methionine -> 2,3,4,5-tetrachloroanisole + S-adenosyl-L-homocysteine (10.7% of the O-methylation activity with 2,3-dichlorophenol) [Trichoderma longibrachiatum, Trichoderma longibrachiatum CECT 20431]; 2,3,4-trichlorophenol + S-adenosyl-L-methionine -> 2,3,4-trichloroanisole + S-adenosyl-L-homocysteine (93.3% of the O-methylation activity with 2,3-dichlorophenol) [Trichoderma longibrachiatum, Trichoderma longibrachiatum CECT 20431]; 2,3,6-trichlorophenol + S-adenosyl-L-methionine -> 2,3,6-trichloroanisole + S-adenosyl-L-homocysteine (55.6% of the O-methylation activity with 2,3-dichlorophenol) [Trichoderma longibrachiatum, Trichoderma longibrachiatum CECT 20431]; 2,3-dichlorophenol + S-adenosyl-L-methionine -> 2,3-dichloroanisole + S-adenosyl-L-homocysteine (22.5% of the O-methylation activity with 2,3-dichlorophenol) [Trichoderma longibrachiatum]; 2,4,5-trichlorophenol + S-adenosyl-L-methionine -> 2,4,5-trichloroanisole + S-adenosyl-L-homocysteine (64.2% of the O-methylation activity with 2,3-dichlorophenol) [Trichoderma longibrachiatum]; 2,4,6-tribromophenol + S-adenosyl-L-methionine -> 2,4,6-tribromoanisole + S-adenosyl-L-homocysteine (13% of the O-methylation activity with 2,3-dichlorophenol) [Trichoderma longibrachiatum]; 2,4,6-trichlorophenol + S-adenosyl-L-methionine -> 2,4,6-trichloroanisole + S-adenosyl-L-homocysteine (60% of the O-methylation activity with 2,3-dichlorophenol) [Trichoderma longibrachiatum, Trichoderma longibrachiatum CECT 20431]; 2,4-dibromophenol + S-adenosyl-L-methionine -> 2,4-dibromoanisole + S-adenosyl-L-homocysteine (36.8% of the O-methylation activity with 2,3-dichlorophenol) [Trichoderma longibrachiatum]; 2,4-dichlorophenol + S-adenosyl-L-methionine -> 2,3-dichloroanisole + S-adenosyl-L-homocysteine [Trichoderma longibrachiatum]; 2,5-dichlorophenol + S-adenosyl-L-methionine -> 2,5-dichloroanisole + S-adenosyl-L-homocysteine (19.6% of the O-methylation activity with 2,3-dichlorophenol) [Trichoderma longibrachiatum]; 2,6-dichlorophenol + S-adenosyl-L-methionine -> 2,6-dichloroanisole + S-adenosyl-L-homocysteine (10.4% of the O-methylation activity with 2,3-dichlorophenol) [Trichoderma longibrachiatum]; 2-chlorophenol + S-adenosyl-L-methionine -> 2-chloroanisole + S-adenosyl-L-homocysteine (9.6% of the O-methylation activity with 2,3-dichlorophenol) [Trichoderma longibrachiatum]; 3,4-dichlorophenol + S-adenosyl-L-methionine -> 3,4-dichloroanisole + S-adenosyl-L-homocysteine (9.3% of the O-methylation activity with 2,3-dichlorophenol) [Trichoderma longibrachiatum]
Activators (+): 5-methyltetrahydrofolic acid (1 mM, activation to 119% of control) [Trichoderma longibrachiatum]; DTT (1 mM + 1 mM PMSF, activation to 147% of control) [Trichoderma longibrachiatum]; glycerol (10%, activation to 122% of control) [Trichoderma longibrachiatum]; PMSF (1 mM + 1 mM DTT, activation to 147% of control) [Trichoderma longibrachiatum]
Inhibitors (-): Ag+ (1 mM, 94% inhibition) [Trichoderma longibrachiatum]; Ca2+ (1 mM, 16% inhibition) [Trichoderma longibrachiatum]; Cu2+ (1 mM, 96% inhibition) [Trichoderma longibrachiatum]; Hg2+ (0.1 mM, 96% inhibition) [Trichoderma longibrachiatum]; S-adenosyl-L-homocysteine (competitive) [Trichoderma longibrachiatum]; Zn2+ (0.1 mM,82% inhibition) [Trichoderma longibrachiatum]
Ki: 0.3789 mM for S-adenosyl-L-homocysteine [Trichoderma longibrachiatum]
KM: 0.1359 mM for 2,4,6-Trichlorophenol [Trichoderma longibrachiatum]; 0.284 mM for S-adenosyl-L-methionine [Trichoderma longibrachiatum]
Specific activity: 0.00055 µmol/min/mg [Trichoderma longibrachiatum]
Source tissue: mycelium [Trichoderma longibrachiatum]
Subunits: dimer (2 * 52500, SDS-PAGE) [Trichoderma longibrachiatum]
Molecular weight: 52500 Da (2 * 52500, SDS-PAGE) [Trichoderma longibrachiatum]; 112000 Da (gel filtration) [Trichoderma longibrachiatum]
pH optimum: 8.2-8.5 [Trichoderma longibrachiatum]
pH range: 7-8.5 (pH 7.0: about 50% of maximal activity, pH 7.0-8.5: optimum) [Trichoderma longibrachiatum]
Temperature optimum: 28 °C [Trichoderma longibrachiatum]
pI: 4.9 (chromatofocusing pH-range 4-7) [Trichoderma longibrachiatum]
Thermal stability: 42 °C (54% loss of activity after 30 min, 89% loss of activity after 1 h) [Trichoderma longibrachiatum]
Stability: freezing of the purified or semipurified enzymic preparation results in almost complete loss of activity [Trichoderma longibrachiatum]
Storage: -20°C, 10% glycerol, stable for up to 3 months [Trichoderma longibrachiatum]
Names used: CPOMT [Trichoderma longibrachiatum]

Feltrer, R.; Alvarez-Rodriguez, M.L.; Barreiro, C.; Godio, R.P.; Coque, J.J. Characterization of a novel 2,4,6-trichlorophenol-inducible gene encoding chlorophenol O-methyltransferase from Trichoderma longibrachiatum responsible for the formation of chloroanisoles and detoxification of chlorophenols (2010), Fungal Genet. Biol., 47, 458-467.
Organisms: Trichoderma longibrachiatum
Substrates and products: S-adenosyl-L-methionine + 2,4,6-trichlorophenol -> S-adenosyl-L-homocysteine + 2,4,6-trichloroanisole
Function: physiological function (the enzyme is responsible for the detoxification of chlorophenolic pesticides by O-methylation which results in the formation of chloroanisoles)
Expression: up-regulated (the expression of the enzyme is induced at transcriptional level by exposure of fungal mycelia to 0.01 mg/ml 2,4,6-trichlorophenol)
Source tissue: mycelium
Variants: partial silencing of cmt1 gene results in a 48.9% decrease of enzyme activity levels in a Trichoderma longibrachiatum At37 transformant strain by comparison with the wild type
Subunits: x * 52400, deduced from amino acid sequence; x * 65400, fusion protein SUMO-CMT1, SDS-PAGE
Molecular weight: 52400 Da (x * 52400, deduced from amino acid sequence); 65400 Da (x * 65400, fusion protein SUMO-CMT1, SDS-PAGE)
pI: 5.9 (deduced from amino acid sequence)
Cloning: expressed in Escherichia coli BL21(DE3) cells
Purification: DEAE column chromatography. hydroxyapatite column chromatography, Resource Q column chromatography, ultrafiltration, and Superdex 200 gel filtration
Names used: CMT1 (formerly named CPOMT)